Reaction: H2O + Bromocyclohexane <-> Br- + Cyclohexanol (SABIO-RK)

Sphingomonas paucimobilis: haloalkane dehalogenase (EC 3.8.1.5), linB (D4Z2G1). Source: Catalytic mechanism of the maloalkane dehalogenase LinB from Sphingomonas paucimobilis UT26 (PMID 12952988).
  H2O + Bromocyclohexane => Cyclohexanol + Br-; rate law Competitive inhibition; recombinant; pH 8.6, 37 °C; concentration(Cyclohexanol) 0 to 0.175 M, Km(Bromocyclohexane) 2.3e-05 ± 5e-06 M, kcat/Km(Bromocyclohexane) 7.8e+04 M^-1 s^-1, concentration(Br-) 0 to 1.2 M, Ki(Br-) 0.282 ± 0.021 M, kcat 1.8 ± 0.26 s^-1, Kd(Br-) 0.471 ± 0.031 M, Ki(Cyclohexanol) 0.043 ± 0.0013 M